A lipid-related gene of Saccharomyces cerevisiae S288c (LIPID MAPS Proteome Database).

Subcellular Location: Lipid droplet {ECO:0000269 PubMed:14562095}. Membrane {ECO:0000269 PubMed:14562095}; Single-pass membrane protein {ECO:0000269 PubMed:14562095}. Note=Punctate lipid particles.
Subcellular Location: Lipid droplet . Membrane ; Single-pass membrane protein . Note=Punctate lipid particles.
GO component: integral component of membrane (IEA); lipid particle (IEA)

Name of this entry: BSC2, Bsc2p (Saccharomyces cerevisiae S288c).